Organism: Pseudomonas putida KT2440
Source: CollecTF

Repressed targets (3):
- PP_3379: site TGAAACCGGTTTCA at NC_002947.3:3824973-3824986, Beta-gal reporter assay, DNAse footprinting, EMSA, PMID 20581202
- PP_3380: site TGAAACCGGTTTCA at NC_002947.3:3826073-3826086, Beta-gal reporter assay, DNAse footprinting, EMSA, PMID 20581202
- PP_3382: site TGAAACCGGTTTCA at NC_002947.3:3832240-3832253, Beta-gal reporter assay, DNAse footprinting, EMSA, PMID 20581202

Regulon: PtxS regulon
Regulator gene: Q88HH7
